yybP-ykoY regulon
Lactococcus lactis subsp. lactis Il1403, RegPrecise 3

Regulator family: RF00080
Regulog: yybP-ykoY - Streptococcaceae
Regulator type: RNA regulatory element
Size: 1 genes in 1 operons
Method: comparative genomics reconstruction; positions are relative to the first gene's start codon

Regulated operons:
Operon atcL
  Element: TAAATATTCCAAAGG... at -184 (score 88.5)
  atcL (L2866): Calcium-transporting ATPase (EC 3.6.3.8)
